Acsl6, acyl-CoA synthetase long-chain family member 6 (Mus musculus)
============================================================

Lipid-related gene in the LIPID MAPS Proteome Database (LMP005019). Gene ID 216739. UniProt Q5F2D0, Q8R1X1, Q5ICG4.

Synonyms: A330035H04Rik; AW050338; Facl6; LACS; Lacsl; mKIAA0837
Map Location: 11 B1.3 11 32.13 cM
GO function: long-chain fatty acid-CoA ligase activity (IDA)
GO process: cellular response to insulin stimulus (IEA); fatty acid transport (IEA); neuroblast proliferation (IDA); neuron development (IEA); phospholipid biosynthetic process (IEA); positive regulation of neuron projection development (IEA); positive regulation of plasma membrane long-chain fatty acid transport (IEA); positive regulation of triglyceride biosynthetic process (IEA); response to gravity (IEA); response to hypoxia (IEA); response to nutrient (IEA); response to steroid hormone (IEA); triglyceride metabolic process (IEA)
GO component: membrane (IEA); mitochondrion (IDA); nucleus (IEA)
Domains: AMP-binding, conserved site; AMP-dependent synthetase/ligase